Pathway: bile acid biosynthesis
Organism: Lactiplantibacillus plantarum (strain ATCC BAA-793 / NCIMB 8826 / WCFS1) (Lactobacillus plantarum)

Class: Lipid metabolism

Member: Bile salt hydrolase/transferase, gene cbh (lp_3536), UniProt Q06115, EC 2.3.1.-, 3.5.1.24, 3.5.1.-
  glycocholate + H2O => cholate + glycine [RHEA:19353] PMID:1476424
  glycodeoxycholate + H2O => deoxycholate + glycine [RHEA:47552] PMID:1476424
  glycochenodeoxycholate + H2O => chenodeoxycholate + glycine [RHEA:47112] PMID:1476424
  taurocholate + H2O => cholate + taurine [RHEA:47108] PMID:1476424
  taurodeoxycholate + H2O => deoxycholate + taurine [RHEA:47556] PMID:1476424
  taurochenodeoxycholate + H2O => chenodeoxycholate + taurine [RHEA:16309] PMID:1476424
  an L-alpha-amino acid + cholate => an N-choloyl-L-alpha-amino acid + H2O [RHEA:79087]
  an L-alpha-amino acid + taurocholate => an N-choloyl-L-alpha-amino acid + taurine [RHEA:79091]
  glycocholate + an L-alpha-amino acid => an N-choloyl-L-alpha-amino acid + glycine [RHEA:79095]
  Evidence for the pathway: curator inference (PMID:1476424)
